Curated chemical-gene interactions, Comparative Toxicogenomics Database
Organism: Homo sapiens

Effects on cell and tissue processes:
- [bisphenol F affects metabolic process] which affects the abundance of the compound, in Colon (PMID 34774955)

Compound: 2-aminoethylmethacrylate (MeSH C072703)
